Organism: Oryctolagus cuniculus
Source: PhosphoSitePlus regulatory sites

Modified sites with a known effect (2):
- S682 phosphorylation: RRNVDRVsIGSYRTD | function: intracellular localization | note: S682 phosphorylation is required for transcytosis of poly-Ig receptor in the absence digA. | PMID 8343953
- S744 phosphorylation: PKKAKRSsKEEADLA | function: intracellular localization | note: Mutation of S744 drastically reduces transcytosys of dIgA. | PMID 8343953

Protein: PIGR (polymeric immunoglobulin receptor)
Protein type: Immunoglobulin superfamily; Membrane protein, integral; Receptor, misc.
UniProt: P01832
